MNXR148261: (gamma-L-glutamyl)-N1-(4-hydroxymethylphenyl)hydrazine:(acceptor) gamma-glutamyltransferase

Reaction: A + agaritine = 4-(hydroxymethyl)phenylhydrazine + N5-Alkylglutamine
Not balanced or not checked.
Compounds:
- A (MNXM35; chebi:13193), H4*, charge 0, SMILES [H][*]([H])([H])[H]
- agaritine (MNXM8260; chebi:15336), C12H17N3O4, charge 0, SMILES N[C@@H](CCC(=O)NNC1=CC=C(CO)C=C1)C(=O)O
- 4-(hydroxymethyl)phenylhydrazine (MNXM6865; chebi:16131), C7H10N2O, charge 0, SMILES NNC1=CC=C(CO)C=C1
- N5-Alkylglutamine (MNXM731866; chebi:7395), C5H9N2O3*, charge 0, SMILES [*]NC(=O)CC[C@H](N)C(=O)O
EC numbers: 2.3.2.9 (agaritine gamma-glutamyltransferase)

The same reaction in each source database:
- KEGG R03609 ((gamma-L-glutamyl)-N1-(4-hydroxymethylphenyl)hydrazine:(acceptor) gamma-glutamyltransferase): Agaritine + Acceptor <=> 4-Hydroxymethylphenylhydrazine + gamma-L-Glutamyl-acceptor
